One subsystem of iEC55989_1330, a genome-scale metabolic model of Escherichia coli 55989: 132 reactions and 49 genes.

1. 3-oxoacyl-[acyl-carrier-protein] reductase (n-C4:0), EC 1.1.1.100
   Acetoacetyl-ACP + H+ + NADPH ⇌ (3R)-3-Hydroxyacyl-[acyl-carrier protein] + NADP+  (cytosol)
   Genes: fabG

2. 3-hydroxyacyl-[acyl-carrier-protein] dehydratase (n-C4:0), EC 4.2.1.58
   (3R)-3-Hydroxyacyl-[acyl-carrier protein] → But-2-enoyl-[acyl-carrier protein] + H2O  (cytosol)
   Genes: fabA or fabZ

3. Enoyl-[acyl-carrier-protein] reductase (NADPH) (n-C4:0), EC 2.3.1.86
   But-2-enoyl-[acyl-carrier protein] + H+ + NADPH → Butyryl-ACP (n-C4:0ACP) + NADP+  (cytosol)
   Genes: fabI

4. 3-oxoacyl-[acyl-carrier-protein] synthase (n-C6:0), EC 2.3.1.86
   Butyryl-ACP (n-C4:0ACP) + H+ + Malonyl-[acyl-carrier protein] → 3-Oxohexanoyl-[acyl-carrier protein] + Acyl carrier protein + CO2  (cytosol)
   Genes: fabF or fabB

5. 3-oxoacyl-[acyl-carrier-protein] reductase (n-C6:0), EC 2.3.1.86, 2.3.1.-, 2.3.1.85, 1.1.1.100
   3-Oxohexanoyl-[acyl-carrier protein] + H+ + NADPH ⇌ (R)-3-Hydroxyhexanoyl-[acyl-carrier protein] + NADP+  (cytosol)
   Genes: fabG

6. 3-hydroxyacyl-[acyl-carrier-protein] dehydratase (n-C6:0), EC 2.3.1.85, 4.2.1.58, 2.3.1.86, 4.2.1.59, 2.3.1.-
   (R)-3-Hydroxyhexanoyl-[acyl-carrier protein] → H2O + Trans-Hex-2-enoyl-[acyl-carrier protein]  (cytosol)
   Genes: fabA or fabZ

7. Enoyl-[acyl-carrier-protein] reductase (NADH) (n-C6:0), EC 2.3.1.-
   H+ + NADH + Trans-Hex-2-enoyl-[acyl-carrier protein] → Hexanoyl-ACP (n-C6:0ACP) + NAD+  (cytosol)
   Genes: fabI

8. 3-oxoacyl-[acyl-carrier-protein] synthase (n-C8:0), EC 2.3.1.86
   H+ + Hexanoyl-ACP (n-C6:0ACP) + Malonyl-[acyl-carrier protein] → 3-Oxooctanoyl-[acyl-carrier protein] + Acyl carrier protein + CO2  (cytosol)
   Genes: fabB or fabF

9. 3-oxoacyl-[acyl-carrier-protein] reductase (n-C8:0), EC 2.3.1.86, 2.3.1.-, 2.3.1.85, 1.1.1.100
   3-Oxooctanoyl-[acyl-carrier protein] + H+ + NADPH ⇌ (R)-3-Hydroxyoctanoyl-[acyl-carrier protein] + NADP+  (cytosol)
   Genes: fabG

10. 3-hydroxyacyl-[acyl-carrier-protein] dehydratase (n-C8:0), EC 2.3.1.85, 4.2.1.58, 2.3.1.86, 4.2.1.61, 4.2.1.59, 2.3.1.-
   (R)-3-Hydroxyoctanoyl-[acyl-carrier protein] → H2O + Trans-Oct-2-enoyl-[acyl-carrier protein]  (cytosol)
   Genes: fabA or fabZ

11. Enoyl-[acyl-carrier-protein] reductase (NADH) (n-C8:0), EC 2.3.1.-
   H+ + NADH + Trans-Oct-2-enoyl-[acyl-carrier protein] → NAD+ + Octanoyl-ACP (n-C8:0ACP)  (cytosol)
   Genes: fabI

12. 3-oxoacyl-[acyl-carrier-protein] synthase (n-C10:0), EC 2.3.1.86
   H+ + Malonyl-[acyl-carrier protein] + Octanoyl-ACP (n-C8:0ACP) → 3-Oxodecanoyl-[acyl-carrier protein] + Acyl carrier protein + CO2  (cytosol)
   Genes: fabB or fabF

13. 3-oxoacyl-[acyl-carrier-protein] reductase (n-C10:0), EC 2.3.1.86, 2.3.1.-, 2.3.1.85, 1.1.1.100
   3-Oxodecanoyl-[acyl-carrier protein] + H+ + NADPH ⇌ (R)-3-Hydroxydecanoyl-[acyl-carrier protein] + NADP+  (cytosol)
   Genes: fabG

14. 3-hydroxyacyl-[acyl-carrier-protein] dehydratase (n-C10:0), EC 2.3.1.85, 4.2.1.58, 4.2.1.60, 2.3.1.86, 4.2.1.61, 4.2.1.59, 2.3.1.-
   (R)-3-Hydroxydecanoyl-[acyl-carrier protein] → H2O + Trans-Dec-2-enoyl-[acyl-carrier protein]  (cytosol)
   Genes: fabA or fabZ

15. Enoyl-[acyl-carrier-protein] reductase (NADH) (n-C10:0), EC 2.3.1.-
   H+ + NADH + Trans-Dec-2-enoyl-[acyl-carrier protein] → Decanoyl-ACP (n-C10:0ACP) + NAD+  (cytosol)
   Genes: fabI

16. 3-oxoacyl-[acyl-carrier-protein] synthase (n-C12:0), EC 2.3.1.86
   Decanoyl-ACP (n-C10:0ACP) + H+ + Malonyl-[acyl-carrier protein] → 3-Oxododecanoyl-[acyl-carrier protein] + Acyl carrier protein + CO2  (cytosol)
   Genes: fabF or fabB

17. 3-oxoacyl-[acyl-carrier-protein] reductase (n-C12:0), EC 2.3.1.86, 2.3.1.-, 2.3.1.85, 1.1.1.100
   3-Oxododecanoyl-[acyl-carrier protein] + H+ + NADPH ⇌ (R)-3-Hydroxydodecanoyl-[acyl-carrier protein] + NADP+  (cytosol)
   Genes: fabG

18. 3-hydroxyacyl-[acyl-carrier-protein] dehydratase (n-C12:0), EC 2.3.1.85, 4.2.1.58, 4.2.1.60, 2.3.1.86, 4.2.1.61, 4.2.1.59, 2.3.1.-
   (R)-3-Hydroxydodecanoyl-[acyl-carrier protein] → H2O + Trans-Dodec-2-enoyl-[acyl-carrier protein]  (cytosol)
   Genes: fabZ or fabA

19. Enoyl-[acyl-carrier-protein] reductase (NADH) (n-C12:0), EC 2.3.1.-
   H+ + NADH + Trans-Dodec-2-enoyl-[acyl-carrier protein] → Dodecanoyl-ACP (n-C12:0ACP) + NAD+  (cytosol)
   Genes: fabI

20. 3-oxoacyl-[acyl-carrier-protein] synthase (n-C14:0), EC 2.3.1.86
   Dodecanoyl-ACP (n-C12:0ACP) + H+ + Malonyl-[acyl-carrier protein] → 3-Oxotetradecanoyl-[acyl-carrier protein] + Acyl carrier protein + CO2  (cytosol)
   Genes: fabB or fabF

21. 3-oxoacyl-[acyl-carrier-protein] reductase (n-C14:0), EC 2.3.1.86, 2.3.1.-, 2.3.1.85, 1.1.1.100
   3-Oxotetradecanoyl-[acyl-carrier protein] + H+ + NADPH ⇌ (R)-3-Hydroxytetradecanoyl-[acyl-carrier protein] + NADP+  (cytosol)
   Genes: fabG

22. 3-hydroxyacyl-[acyl-carrier-protein] dehydratase (n-C14:0), EC 2.3.1.85, 2.3.1.86, 4.2.1.61, 4.2.1.59, 2.3.1.-
   (R)-3-Hydroxytetradecanoyl-[acyl-carrier protein] → H2O + Trans-Tetradec-2-enoyl-[acyl-carrier protein]  (cytosol)
   Genes: fabA or fabZ

23. Enoyl-[acyl-carrier-protein] reductase (NADH) (n-C14:0), EC 2.3.1.-
   H+ + NADH + Trans-Tetradec-2-enoyl-[acyl-carrier protein] → Myristoyl-ACP (n-C14:0ACP) + NAD+  (cytosol)
   Genes: fabI

24. 3-oxoacyl-[acyl-carrier-protein] synthase (n-C16:0), EC 2.3.1.86
   H+ + Malonyl-[acyl-carrier protein] + Myristoyl-ACP (n-C14:0ACP) → 3-Oxohexadecanoyl-[acyl-carrier protein] + Acyl carrier protein + CO2  (cytosol)
   Genes: fabB or fabF

25. 3-oxoacyl-[acyl-carrier-protein] reductase (n-C16:0), EC 2.3.1.86, 2.3.1.-, 2.3.1.85, 1.1.1.100
   3-Oxohexadecanoyl-[acyl-carrier protein] + H+ + NADPH ⇌ R-3-hydroxypalmitoyl-[acyl-carrier protein] + NADP+  (cytosol)
   Genes: fabG

26. 3-hydroxyacyl-[acyl-carrier-protein] dehydratase (n-C16:0), EC 2.3.1.85, 2.3.1.86, 4.2.1.61, 4.2.1.59, 2.3.1.-
   R-3-hydroxypalmitoyl-[acyl-carrier protein] → H2O + Trans-Hexadec-2-enoyl-[acyl-carrier protein]  (cytosol)
   Genes: fabA or fabZ

27. Enoyl-[acyl-carrier-protein] reductase (NADH) (n-C16:0), EC 1.3.1.9
   H+ + NADH + Trans-Hexadec-2-enoyl-[acyl-carrier protein] → NAD+ + Palmitoyl-ACP (n-C16:0ACP)  (cytosol)
   Genes: fabI

28. 3-oxoacyl-[acyl-carrier-protein] synthase (n-C18:0), EC 2.3.1.41
   H+ + Malonyl-[acyl-carrier protein] + Palmitoyl-ACP (n-C16:0ACP) → 3-Oxooctadecanoyl-[acyl-carrier protein] + Acyl carrier protein + CO2  (cytosol)
   Genes: fabF or fabB

29. 3-oxoacyl-[acyl-carrier-protein] reductase (n-C18:0), EC 1.1.1.100
   3-Oxooctadecanoyl-[acyl-carrier protein] + H+ + NADPH ⇌ (R)-3-Hydroxyoctadecanoyl-[acyl-carrier protein] + NADP+  (cytosol)
   Genes: fabG

30. 3-hydroxyacyl-[acyl-carrier-protein] dehydratase (n-C18:0), EC 4.2.1.61, 4.2.1.-, 2.3.1.-
   (R)-3-Hydroxyoctadecanoyl-[acyl-carrier protein] → H2O + Trans-octadec-2-enoyl-[acyl-carrier protein]  (cytosol)
   Genes: fabA or fabZ

31. Enoyl-[acyl-carrier-protein] reductase (NADH) (n-C18:0), EC 1.3.1.9
   H+ + NADH + Trans-octadec-2-enoyl-[acyl-carrier protein] → NAD+ + Octadecanoyl-ACP (n-C18:0ACP)  (cytosol)
   Genes: fabI

32. Enoyl-[acyl-carrier-protein] reductase (NADPH) (n-C18:0), EC 1.3.1.10
   H+ + NADPH + Trans-octadec-2-enoyl-[acyl-carrier protein] → NADP+ + Octadecanoyl-ACP (n-C18:0ACP)  (cytosol)
   Genes: fabI

33. Acyl-[acyl-carrier-protein] synthetase  (n-C18:0), EC 6.2.1.20
   Acyl carrier protein + ATP + Octadecanoate (n-C18:0) → AMP + Octadecanoyl-ACP (n-C18:0ACP) + Diphosphate  (cytosol)
   Genes: aas and acpP

34. Acyl-[acyl-carrier-protein] synthetase  (n-C12:0), EC 6.2.1.
   Acyl carrier protein + ATP + Dodecanoate (n-C12:0) → AMP + Dodecanoyl-ACP (n-C12:0ACP) + Diphosphate  (cytosol)
   Genes: aas and acpP

35. Fatty-acyl-ACP hydrolase, EC 3.1.2.21
   Dodecanoyl-ACP (n-C12:0ACP) + H2O → Acyl carrier protein + Dodecanoate (n-C12:0) + H+  (cytosol)
   Genes: acpH

36. Acyl-[acyl-carrier-protein] synthetase  (n-C10:0), EC 6.2.1.20
   Acyl carrier protein + ATP + Decanoate (n-C10:0) → AMP + Decanoyl-ACP (n-C10:0ACP) + Diphosphate  (cytosol)
   Genes: aas and acpP

37. Fatty-acyl-ACP hydrolase, EC 3.1.2.21
   Decanoyl-ACP (n-C10:0ACP) + H2O → Acyl carrier protein + Decanoate (n-C10:0) + H+  (cytosol)
   Genes: acpH

38. Acyl-[acyl-carrier-protein] synthetase  (n-C8:0), EC 6.2.1.
   Acyl carrier protein + ATP + Octanoate (n-C8:0) → AMP + Octanoyl-ACP (n-C8:0ACP) + Diphosphate  (cytosol)
   Genes: aas and acpP

39. Fatty-acyl-ACP hydrolase, EC 3.1.2.21
   H2O + Octanoyl-ACP (n-C8:0ACP) → Acyl carrier protein + H+ + Octanoate (n-C8:0)  (cytosol)
   Genes: acpH

40. Acyl-[acyl-carrier-protein] synthetase (n-C14:0), EC 6.2.1.20
   Acyl carrier protein + ATP + Tetradecanoate (n-C14:0) → AMP + Myristoyl-ACP (n-C14:0ACP) + Diphosphate  (cytosol)
   Genes: aas and acpP

41. Fatty-acyl-ACP hydrolase, EC 3.1.2.14
   H2O + Myristoyl-ACP (n-C14:0ACP) → Acyl carrier protein + H+ + Tetradecanoate (n-C14:0)  (cytosol)
   Genes: acpH

42. Acyl-[acyl-carrier-protein] synthetase  (n-C14:1), EC 6.2.1.20
   Acyl carrier protein + ATP + Tetradecenoate (n-C14:1) → AMP + Diphosphate + Cis-tetradec-7-enoyl-[acyl-carrier protein] (n-C14:1)  (cytosol)
   Genes: aas and acpP

43. 3-oxoacyl-[acyl-carrier-protein] synthase (n-C16:1), EC 2.3.1.41
   H+ + Malonyl-[acyl-carrier protein] + Cis-tetradec-7-enoyl-[acyl-carrier protein] (n-C14:1) → 3-oxo-cis-palm-9-eoyl-[acyl-carrier protein] + Acyl carrier protein + CO2  (cytosol)
   Genes: fabB

44. 3-oxoacyl-[acyl-carrier-protein] reductase (n-C16:1), EC 1.1.1.100
   3-oxo-cis-palm-9-eoyl-[acyl-carrier protein] + H+ + NADPH → (R)-3-hydroxy-cis-palm-9-eoyl-[acyl-carrier protein] + NADP+  (cytosol)
   Genes: fabG

45. 3-hydroxyacyl-[acyl-carrier-protein] dehydratase (n-C16:1), EC 4.2.1.61
   (R)-3-hydroxy-cis-palm-9-eoyl-[acyl-carrier protein] → H2O + Trans-3-cis-9-palmitoleoyl-[acyl-carrier protein]  (cytosol)
   Genes: fabZ or fabA

46. Enoyl-[acyl-carrier-protein] reductase (NADH) (n-C16:1), EC 1.3.1.9
   H+ + NADH + Trans-3-cis-9-palmitoleoyl-[acyl-carrier protein] → Cis-hexadec-9-enoyl-[acyl-carrier protein] (n-C16:1) + NAD+  (cytosol)
   Genes: fabI

47. 3-oxoacyl-[acyl-carrier-protein] synthase (n-C18:1), EC 2.3.1.179
   H+ + Cis-hexadec-9-enoyl-[acyl-carrier protein] (n-C16:1) + Malonyl-[acyl-carrier protein] → 3-oxo-cis-vacc-11-enoyl-[acyl-carrier protein] + Acyl carrier protein + CO2  (cytosol)
   Genes: fabF

48. 3-oxoacyl-[acyl-carrier-protein] reductase (n-C18:1), EC 1.1.1.100
   3-oxo-cis-vacc-11-enoyl-[acyl-carrier protein] + H+ + NADPH → (R)-3-hydroxy-cis-vacc-11-enoyl-[acyl-carrier protein] + NADP+  (cytosol)
   Genes: fabG

49. 3-hydroxyacyl-[acyl-carrier-protein] dehydratase (n-C18:1), EC 4.2.1.61
   (R)-3-hydroxy-cis-vacc-11-enoyl-[acyl-carrier protein] → H2O + Trans-3-cis-11-vacceoyl-[acyl-carrier protein]  (cytosol)
   Genes: fabA or fabZ

50. Enoyl-[acyl-carrier-protein] reductase (NADH) (n-C18:1), EC 1.3.1.9
   H+ + NADH + Trans-3-cis-11-vacceoyl-[acyl-carrier protein] → NAD+ + Cis-octadec-11-enoyl-[acyl-carrier protein] (n-C18:1)  (cytosol)
   Genes: fabI

51. Enoyl-[acyl-carrier-protein] reductase (NADPH) (n-C18:1), EC 1.3.1.10
   H+ + NADPH + Trans-3-cis-11-vacceoyl-[acyl-carrier protein] → NADP+ + Cis-octadec-11-enoyl-[acyl-carrier protein] (n-C18:1)  (cytosol)
   Genes: fabI

52. Acyl-[acyl-carrier-protein] synthetase  (n-C16:0), EC 6.2.1.20
   Acyl carrier protein + ATP + Hexadecanoate (n-C16:0) → AMP + Palmitoyl-ACP (n-C16:0ACP) + Diphosphate  (cytosol)
   Genes: aas and acpP

53. Fatty-acyl-ACP hydrolase, EC 3.1.2.14
   H2O + Palmitoyl-ACP (n-C16:0ACP) → Acyl carrier protein + H+ + Hexadecanoate (n-C16:0)  (cytosol)
   Genes: acpH

54. Acyl-[acyl-carrier-protein] synthetase  (n-C16:1)
   Acyl carrier protein + ATP + Hexadecenoate (n-C16:1) → AMP + Cis-hexadec-9-enoyl-[acyl-carrier protein] (n-C16:1) + Diphosphate  (cytosol)
   Genes: aas and acpP

55. Fatty-acyl-ACP hydrolase, EC 3.1.2.14
   H2O + Cis-hexadec-9-enoyl-[acyl-carrier protein] (n-C16:1) → Acyl carrier protein + H+ + Hexadecenoate (n-C16:1)  (cytosol)
   Genes: acpH

56. Acyl-[acyl-carrier-protein] synthetase  (n-C18:1)
   Acyl carrier protein + ATP + Octadecenoate (n-C18:1) → AMP + Cis-octadec-11-enoyl-[acyl-carrier protein] (n-C18:1) + Diphosphate  (cytosol)
   Genes: aas and acpP

57. Enoyl-[acyl-carrier-protein] reductase (NADPH) (n-C16:1), EC 1.3.1.10
   H+ + NADPH + Trans-3-cis-9-palmitoleoyl-[acyl-carrier protein] → Cis-hexadec-9-enoyl-[acyl-carrier protein] (n-C16:1) + NADP+  (cytosol)
   Genes: fabI

58. Fatty-acyl-ACP hydrolase, EC 3.1.2.14
   H2O + Cis-tetradec-7-enoyl-[acyl-carrier protein] (n-C14:1) → Acyl carrier protein + H+ + Tetradecenoate (n-C14:1)  (cytosol)
   Genes: acpH

59. Enoyl-[acyl-carrier-protein] reductase (NADPH) (n-C16:0), EC 1.3.1.10
   H+ + NADPH + Trans-Hexadec-2-enoyl-[acyl-carrier protein] → NADP+ + Palmitoyl-ACP (n-C16:0ACP)  (cytosol)
   Genes: fabI

60. Enoyl-[acyl-carrier-protein] reductase (NADPH) (n-C14:0), EC 2.3.1.86
   H+ + NADPH + Trans-Tetradec-2-enoyl-[acyl-carrier protein] → Myristoyl-ACP (n-C14:0ACP) + NADP+  (cytosol)
   Genes: fabI

61. Enoyl-[acyl-carrier-protein] reductase (NADPH) (n-C12:0), EC 2.3.1.86
   H+ + NADPH + Trans-Dodec-2-enoyl-[acyl-carrier protein] → Dodecanoyl-ACP (n-C12:0ACP) + NADP+  (cytosol)
   Genes: fabI

62. Enoyl-[acyl-carrier-protein] reductase (NADPH) (n-C10:0), EC 2.3.1.86
   H+ + NADPH + Trans-Dec-2-enoyl-[acyl-carrier protein] → Decanoyl-ACP (n-C10:0ACP) + NADP+  (cytosol)
   Genes: fabI

63. Trans-2-decenoyl-ACP isomerase
   Trans-Dec-2-enoyl-[acyl-carrier protein] ⇌ Cis-dec-3-enoyl-[acyl-carrier protein] (n-C10:1)  (cytosol)
   Genes: fabA

64. 3-oxoacyl-[acyl-carrier-protein] synthase (n-C12:1), EC 2.3.1.41
   Cis-dec-3-enoyl-[acyl-carrier protein] (n-C10:1) + H+ + Malonyl-[acyl-carrier protein] → 3-oxo-cis-dodec-5-enoyl-[acyl-carrier protein] + Acyl carrier protein + CO2  (cytosol)
   Genes: fabB

65. 3-oxoacyl-[acyl-carrier-protein] reductase (n-C12:1), EC 1.1.1.100
   3-oxo-cis-dodec-5-enoyl-[acyl-carrier protein] + H+ + NADPH → (R)-3-hydroxy-cis-dodec-5-enoyl-[acyl-carrier protein] + NADP+  (cytosol)
   Genes: fabG

66. 3-hydroxyacyl-[acyl-carrier-protein] dehydratase (n-C12:1), EC 4.2.1.61
   (R)-3-hydroxy-cis-dodec-5-enoyl-[acyl-carrier protein] → H2O + Trans-3-cis-5-dodecenoyl-[acyl-carrier protein]  (cytosol)
   Genes: fabZ or fabA

67. Enoyl-[acyl-carrier-protein] reductase (NADH) (n-C12:1), EC 1.3.1.9
   H+ + NADH + Trans-3-cis-5-dodecenoyl-[acyl-carrier protein] → Cis-dodec-5-enoyl-[acyl-carrier protein] (n-C12:1) + NAD+  (cytosol)
   Genes: fabI

68. 3-oxoacyl-[acyl-carrier-protein] synthase (n-C14:1), EC 2.3.1.41
   Cis-dodec-5-enoyl-[acyl-carrier protein] (n-C12:1) + H+ + Malonyl-[acyl-carrier protein] → 3-oxo-cis-myristol-7-eoyl-[acyl-carrier protein] + Acyl carrier protein + CO2  (cytosol)
   Genes: fabB

69. 3-oxoacyl-[acyl-carrier-protein] reductase (n-C14:1), EC 1.1.1.100
   3-oxo-cis-myristol-7-eoyl-[acyl-carrier protein] + H+ + NADPH → (R)-3-hydroxy-cis-myristol-7-eoyl-[acyl-carrier protein] + NADP+  (cytosol)
   Genes: fabG

70. 3-hydroxyacyl-[acyl-carrier-protein] dehydratase (n-C14:1), EC 4.2.1.61
   (R)-3-hydroxy-cis-myristol-7-eoyl-[acyl-carrier protein] → H2O + Trans-3-cis-7-myristoleoyl-[acyl-carrier protein]  (cytosol)
   Genes: fabA or fabZ

71. Enoyl-[acyl-carrier-protein] reductase (NADH) (n-C14:1), EC 1.3.1.9
   H+ + NADH + Trans-3-cis-7-myristoleoyl-[acyl-carrier protein] → NAD+ + Cis-tetradec-7-enoyl-[acyl-carrier protein] (n-C14:1)  (cytosol)
   Genes: fabI

72. Enoyl-[acyl-carrier-protein] reductase (NADPH) (n-C14:1), EC 1.3.1.10
   H+ + NADPH + Trans-3-cis-7-myristoleoyl-[acyl-carrier protein] → NADP+ + Cis-tetradec-7-enoyl-[acyl-carrier protein] (n-C14:1)  (cytosol)
   Genes: fabI

73. Enoyl-[acyl-carrier-protein] reductase (NADPH) (n-C12:1), EC 1.3.1.10
   H+ + NADPH + Trans-3-cis-5-dodecenoyl-[acyl-carrier protein] → Cis-dodec-5-enoyl-[acyl-carrier protein] (n-C12:1) + NADP+  (cytosol)
   Genes: fabI

74. Enoyl-[acyl-carrier-protein] reductase (NADPH) (n-C8:0), EC 2.3.1.86
   H+ + NADPH + Trans-Oct-2-enoyl-[acyl-carrier protein] → NADP+ + Octanoyl-ACP (n-C8:0ACP)  (cytosol)
   Genes: fabI

75. Enoyl-[acyl-carrier-protein] reductase (NADPH) (n-C6:0), EC 2.3.1.86
   H+ + NADPH + Trans-Hex-2-enoyl-[acyl-carrier protein] → Hexanoyl-ACP (n-C6:0ACP) + NADP+  (cytosol)
   Genes: fabI

76. Enoyl-[acyl-carrier-protein] reductase (NADH) (n-C4:0), EC 2.3.1.-
   But-2-enoyl-[acyl-carrier protein] + H+ + NADH → Butyryl-ACP (n-C4:0ACP) + NAD+  (cytosol)
   Genes: fabI

77. D-alanine-D-alanine ligase (reversible), EC 6.3.2.4
   2 D-Alanine + ATP ⇌ ADP + D-Alanyl-D-alanine + H+ + Phosphate  (cytosol)
   Genes: ddlA or ddlB

78. UDP-N-acetylmuramoyl-L-alanyl-D-glutamyl-meso-2,6-diaminopimeloyl-D-alanyl-D-alanine synthetase, EC 6.3.2.10
   D-Alanyl-D-alanine + ATP + UDP-N-acetylmuramoyl-L-alanyl-D-gamma-glutamyl-meso-2,6-diaminopimelate → ADP + H+ + Phosphate + UDP-N-acetylmuramoyl-L-alanyl-D-glutamyl-meso-2,6-diaminopimeloyl-D-alanyl-D-alanine  (cytosol)
   Genes: murF

79. Phospho-N-acetylmuramoyl-pentapeptide-transferase (meso-2,6-diaminopimelate), EC 2.7.8.13
   Undecaprenyl phosphate + UDP-N-acetylmuramoyl-L-alanyl-D-glutamyl-meso-2,6-diaminopimeloyl-D-alanyl-D-alanine → Undecaprenyl-diphospho-N-acetylmuramoyl-L-alanyl-D-glutamyl-meso-2,6-diaminopimeloyl-D-alanyl-D-alanine + UMP  (cytosol)
   Genes: mraY

80. UDP-N-acetylglucosamine-N-acetylmuramyl-(pentapeptide)pyrophosphoryl-undecaprenol N-acetylglucosamine transferase, EC 2.4.1.227
   UDP-N-acetyl-D-glucosamine + Undecaprenyl-diphospho-N-acetylmuramoyl-L-alanyl-D-glutamyl-meso-2,6-diaminopimeloyl-D-alanyl-D-alanine → H+ + Undecaprenyl-diphospho-N-acetylmuramoyl-(N-acetylglucosamine)-L-ala-D-glu-meso-2,6-diaminopimeloyl-D-ala-D-ala + UDP  (cytosol)
   Genes: murG

81. Ethanolamine ammonia-lyase, EC 4.3.1.7
   Ethanolamine → Acetaldehyde + Ammonium  (cytosol)
   Genes: eutC and eutB

82. Fatty-acid-CoA ligase (decanoate transport via vectoral Co-A coupling)
   ATP [cytosol] + CoA [cytosol] + Decanoate (n-C10:0) [periplasm] + H+ [periplasm] → AMP [cytosol] + Decanoyl-CoA (n-C10:0CoA) [cytosol] + H+ [cytosol] + Diphosphate [cytosol]
   Genes: fadD or ydiD

83. Fatty-acid-CoA thioesterase (decanoate), EC 3.1.2.2
   Decanoyl-CoA (n-C10:0CoA) + H2O → CoA + Decanoate (n-C10:0) + H+  (cytosol)
   Genes: tesB

84. Fatty-acid-CoA ligase (dodecanoate transport via vectoral Co-A coupling)
   ATP [cytosol] + CoA [cytosol] + Dodecanoate (n-C12:0) [periplasm] + H+ [periplasm] → AMP [cytosol] + Dodecanoyl-CoA (n-C12:0CoA) [cytosol] + H+ [cytosol] + Diphosphate [cytosol]
   Genes: ydiD or fadD

85. Fatty-acid-CoA thioesterase (dodecanoate), EC 3.1.2.2
   Dodecanoyl-CoA (n-C12:0CoA) + H2O → CoA + Dodecanoate (n-C12:0) + H+  (cytosol)
   Genes: tesB

86. Fatty-acid-CoA ligase (tetradecanoate transport via vectoral Co-A coupling)
   ATP [cytosol] + CoA [cytosol] + H+ [periplasm] + Tetradecanoate (n-C14:0) [periplasm] → AMP [cytosol] + H+ [cytosol] + Diphosphate [cytosol] + Tetradecanoyl-CoA (n-C14:0CoA) [cytosol]
   Genes: ydiD or fadD

87. Fatty-acid-CoA thioesterase (tetradecanoate), EC 3.1.2.2
   H2O + Tetradecanoyl-CoA (n-C14:0CoA) → CoA + H+ + Tetradecanoate (n-C14:0)  (cytosol)
   Genes: tesB

88. Fatty-acid-CoA ligase (tetradecenoate transport via vectoral Co-A coupling)
   ATP [cytosol] + CoA [cytosol] + H+ [periplasm] + Tetradecenoate (n-C14:1) [periplasm] → AMP [cytosol] + H+ [cytosol] + Diphosphate [cytosol] + Tetradecenoyl-CoA (n-C14:1CoA) [cytosol]
   Genes: ydiD or fadD

89. Fatty-acid-CoA thioesterase (tetradecenoate)
   H2O + Tetradecenoyl-CoA (n-C14:1CoA) → CoA + H+ + Tetradecenoate (n-C14:1)  (cytosol)
   Genes: tesB

90. Fatty-acid-CoA ligase (hexadecanoate transport via vectoral Co-A coupling)
   ATP [cytosol] + CoA [cytosol] + H+ [periplasm] + Hexadecanoate (n-C16:0) [periplasm] → AMP [cytosol] + H+ [cytosol] + Palmitoyl-CoA (n-C16:0CoA) [cytosol] + Diphosphate [cytosol]
   Genes: ydiD or fadD

91. Fatty-acid-CoA thioesterase (hexadecanoate), EC 3.1.2.22, 3.1.2.2
   H2O + Palmitoyl-CoA (n-C16:0CoA) → CoA + H+ + Hexadecanoate (n-C16:0)  (cytosol)
   Genes: tesB

92. Fatty-acid-CoA ligase (hexadecenoate transport via vectoral Co-A coupling)
   ATP [cytosol] + CoA [cytosol] + H+ [periplasm] + Hexadecenoate (n-C16:1) [periplasm] → AMP [cytosol] + H+ [cytosol] + Hexadecenoyl-CoA (n-C16:1CoA) [cytosol] + Diphosphate [cytosol]
   Genes: fadD or ydiD

93. Fatty-acid-CoA thioesterase (hexadecenoate)
   H2O + Hexadecenoyl-CoA (n-C16:1CoA) → CoA + H+ + Hexadecenoate (n-C16:1)  (cytosol)
   Genes: tesB

94. Fatty-acid-CoA ligase (octadecanoate transport via vectoral Co-A coupling)
   ATP [cytosol] + CoA [cytosol] + H+ [periplasm] + Octadecanoate (n-C18:0) [periplasm] → AMP [cytosol] + H+ [cytosol] + Diphosphate [cytosol] + Stearoyl-CoA (n-C18:0CoA) [cytosol]
   Genes: ydiD or fadD

95. Fatty-acid-CoA thioesterase (octadecanoate), EC 3.1.2.2
   H2O + Stearoyl-CoA (n-C18:0CoA) → CoA + H+ + Octadecanoate (n-C18:0)  (cytosol)
   Genes: tesB

96. Fatty-acid-CoA ligase (octadecenoate transport via vectoral Co-A coupling)
   ATP [cytosol] + CoA [cytosol] + H+ [periplasm] + Octadecenoate (n-C18:1) [periplasm] → AMP [cytosol] + H+ [cytosol] + Octadecenoyl-CoA (n-C18:1CoA) [cytosol] + Diphosphate [cytosol]
   Genes: fadD or ydiD

97. Fatty-acid-CoA thioesterase (octadecenoate)
   H2O + Octadecenoyl-CoA (n-C18:1CoA) → CoA + H+ + Octadecenoate (n-C18:1)  (cytosol)
   Genes: tesB

98. Glucosamine-1-phosphate N-acetyltransferase, EC 2.3.1.4, 2.3.1.157
   Acetyl-CoA + D-Glucosamine 1-phosphate → N-Acetyl-D-glucosamine 1-phosphate + CoA + H+  (cytosol)
   Genes: glmU

99. UDP-N-acetylglucosamine diphosphorylase, EC 2.7.7.23
   N-Acetyl-D-glucosamine 1-phosphate + H+ + UTP → Diphosphate + UDP-N-acetyl-D-glucosamine  (cytosol)
   Genes: glmU

100. UDP-N-acetylglucosamine:undecaprenylphosphate N-acetylglucosamine -1-phosphate transferase
   UDP-N-acetyl-D-glucosamine + Undecaprenyl phosphate → UMP + Undecaprenyl diphospho N-acetyl-glucosamine  (cytosol)
   Genes: rfe

101. UDP-N-acetyl-D-mannosaminuronic acid transferase, EC 2.4.1.180
   UDP-N-acetyl-D-mannosaminouronate + Undecaprenyl diphospho N-acetyl-glucosamine → H+ + UDP + Undecaprenyl-diphospho-N-acetylglucosamine-N-acetylmannosaminuronate  (cytosol)
   Genes: rffM

102. DTDP-N-4-acetamido-4,6-dideoxy-D-galactose transferase, EC 2.4.1.325
   DTDP-4-acetamido-4,6-dideoxy-D-galactose + Undecaprenyl-diphospho-N-acetylglucosamine-N-acetylmannosaminuronate → DTDP + H+ + Undecaprenyl-diphospho N-acetylglucosamine-N-acetylmannosaminuronate-N-acetamido-4,6-dideoxy-D-galactose  (cytosol)
   Genes: rffT

103. UDP-N-acetylglucosamine 2-epimerase, EC 5.1.3.14
   UDP-N-acetyl-D-glucosamine ⇌ UDP-N-acetyl-D-mannosamine  (cytosol)
   Genes: rffE

104. UDP-N-acetyl-D-mannosamine oxidoreductase, EC 1.1.1.336
   H2O + 2 NAD+ + UDP-N-acetyl-D-mannosamine → 3 H+ + 2 NADH + UDP-N-acetyl-D-mannosaminouronate  (cytosol)
   Genes: rffD

105. UDP-N-acetylglucosamine 1-carboxyvinyltransferase, EC 2.5.1.7
   Phosphoenolpyruvate + UDP-N-acetyl-D-glucosamine → Phosphate + UDP-N-acetyl-3-O-(1-carboxyvinyl)-D-glucosamine  (cytosol)
   Genes: murA

106. UDP-N-acetylenolpyruvoylglucosamine reductase, EC 1.3.1.98
   H+ + NADPH + UDP-N-acetyl-3-O-(1-carboxyvinyl)-D-glucosamine → NADP+ + UDP-N-acetylmuramate  (cytosol)
   Genes: murB

107. UDP-N-acetylmuramoyl-L-alanine synthetase, EC 6.3.2.8
   L-Alanine + ATP + UDP-N-acetylmuramate → ADP + H+ + Phosphate + UDP-N-acetylmuramoyl-L-alanine  (cytosol)
   Genes: murC

108. UDP-N-acetylmuramoyl-L-alanyl-D-glutamate synthetase, EC 6.3.2.9
   ATP + D-Glutamate + UDP-N-acetylmuramoyl-L-alanine → ADP + H+ + Phosphate + UDP-N-acetylmuramoyl-L-alanyl-D-glutamate  (cytosol)
   Genes: murD

109. UDP-N-acetylmuramoyl-L-alanyl-D-glutamyl-meso-2,6-diaminopimelate synthetase, EC 6.3.2.13
   Meso-2,6-Diaminoheptanedioate + ATP + UDP-N-acetylmuramoyl-L-alanyl-D-glutamate → ADP + H+ + Phosphate + UDP-N-acetylmuramoyl-L-alanyl-D-gamma-glutamyl-meso-2,6-diaminopimelate  (cytosol)
   Genes: murE

110. Fatty-acid-CoA ligase (hexanoate transport via vectoral Co-A coupling)
   ATP [cytosol] + CoA [cytosol] + H+ [periplasm] + Hexanoate (n-C6:0) [periplasm] → AMP [cytosol] + H+ [cytosol] + Hexanoyl-CoA (n-C6:0CoA) [cytosol] + Diphosphate [cytosol]
   Genes: fadD or ydiD

111. Fatty-acid-CoA thioesterase (hexanoate)
   H2O + Hexanoyl-CoA (n-C6:0CoA) → CoA + H+ + Hexanoate (n-C6:0)  (cytosol)
   Genes: tesB

112. Glucose-1-phosphate thymidylyltransferase, EC 2.7.7.24
   DTTP + D-Glucose 1-phosphate + H+ → DTDPglucose + Diphosphate  (cytosol)
   Genes: rffH

113. DTDPglucose 4,6-dehydratase, EC 4.2.1.46
   DTDPglucose → DTDP-4-dehydro-6-deoxy-D-glucose + H2O  (cytosol)
   Genes: rffG

114. DTDP-4-amino-4,6-dideoxy-D-glucose transaminase, EC 2.6.1.59
   DTDP-4-dehydro-6-deoxy-D-glucose + L-Glutamate → 2-Oxoglutarate + DTDP-4-amino-4,6-dideoxy-D-galactose  (cytosol)
   Genes: rffA

115. DTDP-4-amino-4,6-dideoxy-D-glucose acetyltransferase, EC 2.3.1.210
   Acetyl-CoA + DTDP-4-amino-4,6-dideoxy-D-galactose → CoA + DTDP-4-acetamido-4,6-dideoxy-D-galactose + H+  (cytosol)
   Genes: rffC

116. Fatty-acid-CoA ligase (octanoate transport via vectoral Co-A coupling)
   ATP [cytosol] + CoA [cytosol] + H+ [periplasm] + Octanoate (n-C8:0) [periplasm] → AMP [cytosol] + H+ [cytosol] + Octanoyl-CoA (n-C8:0CoA) [cytosol] + Diphosphate [cytosol]
   Genes: fadD or ydiD

117. Fatty-acid-CoA thioesterase (octanoate)
   H2O + Octanoyl-CoA (n-C8:0CoA) → CoA + H+ + Octanoate (n-C8:0)  (cytosol)
   Genes: tesB

118. Glutamine-fructose-6-phosphate transaminase, EC 2.6.1.16
   D-Fructose 6-phosphate + L-Glutamine → D-Glucosamine 6-phosphate + L-Glutamate  (cytosol)
   Genes: glmS

119. Phosphoglucosamine mutase, EC 5.4.2.10
   D-Glucosamine 1-phosphate ⇌ D-Glucosamine 6-phosphate  (cytosol)
   Genes: glmM

120. Glutamate racemase, EC 5.1.1.3
   D-Glutamate ⇌ L-Glutamate  (cytosol)
   Genes: murI

121. UTP-glucose-1-phosphate uridylyltransferase (irreversible), EC 2.7.7.9, 2.7.7.64
   D-Glucose 1-phosphate + H+ + UTP → Diphosphate + UDPglucose  (cytosol)
   Genes: galU

122. UDPglucose 6-dehydrogenase, EC 1.1.1.22
   H2O + 2 NAD+ + UDPglucose → 3 H+ + 2 NADH + UDP-D-glucuronate  (cytosol)
   Genes: ugd

123. Myo-inositol 1-phosphatase, EC 3.1.3.25
   H2O + 1D-myo-Inositol 1-phosphate → Myo-Inositol + Phosphate  (cytosol)
   Genes: suhB

124. Undecaprenyl-diphosphatase
   H2O + Undecaprenyl diphosphate → H+ + Phosphate + Undecaprenyl phosphate  (cytosol)
   Genes: ybjG or pgpB or bacA

125. Undecaprenyl phosphate 4-amino-4-deoxy L-arabinose synthase
   Undecaprenyl phosphate + Uridine 5''-diphospho-{beta}-4-deoxy-4-amino-L-arabinose → Undecaprenyl phosphate-4-amino-4-deoxy-L-arabinose + UDP  (cytosol)
   Genes: yfbF

126. Undecaprenyl-diphosphatase (periplasm)
   H2O + Undecaprenyl diphosphate → H+ + Phosphate + Undecaprenyl phosphate  (periplasm)
   Genes: pgpB or bacA or ybjG

127. GDP-4-dehydro-6-deoxy-D-mannose epimerase, EC 5
   GDP-4-dehydro-6-deoxy-D-mannose → GDP-4-oxo-L-fucose  (cytosol)
   Genes: fcl

128. GDP-4-oxo-L-fucose reductase, EC 1.1.1.271
   GDP-4-oxo-L-fucose + H+ + NADPH → GDP-L-fucose + NADP+  (cytosol)
   Genes: fcl

129. GDP-mannose mannosyl hydrolase
   GDP-D-mannose + H2O → GDP + H+ + D-Mannose  (cytosol)
   Genes: nudD

130. GDP-mannose phyrophosphatase, EC 3.6.1.-, 3.6.1.21
   GDP-D-mannose + H2O → GMP + 2 H+ + D-Mannose 1-phosphate  (cytosol)
   Genes: yffH

131. Mannose-1-phosphate guanylyltransferase (GDP), EC 2.7.7.22
   GDP + H+ + D-Mannose 1-phosphate → GDP-D-mannose + Phosphate  (cytosol)
   Genes: cpsB

132. GDP-D-mannose dehydratase, EC 4.2.1.47
   GDP-D-mannose → GDP-4-dehydro-6-deoxy-D-mannose + H2O  (cytosol)
   Genes: gmd

Subsystem: Cell Envelope Biosynthesis